Morpholines
Homo sapiens, Comparative Toxicogenomics Database, MeSH D009025

Morpholines analog results in decreased phosphorylation of protein:
- AKT1 (PMID 24875536)

Morpholines analog results in increased expression of protein:
- BECN1 (PMID 24875536)

Morpholines analog results in increased cleavage of protein:
- PARP1 (PMID 24875536)

Interactions in context:
- Acetylcysteine inhibits the reaction [Morpholines analog results in decreased phosphorylation of AKT1 protein] (PMID 24875536)
- 3-methyladenine inhibits the reaction [Morpholines analog results in increased cleavage of PARP1 protein] (PMID 24875536)
- Acetylcysteine inhibits the reaction [Morpholines analog results in increased cleavage of PARP1 protein] (PMID 24875536)

Effects on cell and tissue processes:
- Morpholines analog results in increased apoptotic process, in Neuroglia, Cell Line, Tumor (PMID 24875536)
- Morpholines analog results in increased autophagy, in Neuroglia, Cell Line, Tumor (PMID 24875536)
- 3-methyladenine inhibits the reaction [Morpholines analog results in decreased cell population proliferation], in Neuroglia, Cell Line, Tumor (PMID 24875536)
- Acetylcysteine inhibits the reaction [Morpholines analog results in decreased cell population proliferation], in Neuroglia, Cell Line, Tumor (PMID 24875536)
- Morpholines analog results in decreased cell population proliferation, in Neuroglia, Cell Line, Tumor (PMID 24875536)
- pyrazolanthrone inhibits the reaction [Morpholines analog results in decreased cell population proliferation], in Neuroglia, Cell Line, Tumor (PMID 24875536)
- Morpholines analog results in increased release of cytochrome c from mitochondria, in Neuroglia, Cell Line, Tumor (PMID 24875536)
